Role of CYP2A6 in the metabolic pathway of nicotine.Up to 80% of a nicotine dose inhaled from cigarette smoke undergoes metabolic inactivation to cotinine
Pharmacogenetic Optimization of Smoking Cessation Treatment. Meghan J. Chenoweth, et al. Trends Pharmacol Sci. ;38(1):55-66. PMC5195866, F1

Role of CYP2A6 in the metabolic pathway of nicotine.Up to 80% of a nicotine dose inhaled from cigarette smoke undergoes metabolic inactivation to cotinine. CYP2A6 is responsible for approximately 90% of nicotine’s inactivation to cotinine. The majority of cotinine is then further metabolized to 3′hydroxycotinine, in a reaction mediated wholly by CYP2A6. The ratio of these two metabolites, 3′hydroxycotinine/cotinine, known as the nicotine metabolite ratio or NMR, serves as a biomarker of CYP2A6 activity. Faster CYP2A6 activity is reflected by a higher NMR.
